Caption: Proposed temperature-regulated photothermal mechanism. (a–c) Schematics of the UV-semiconductor, hot electron injection channel, and synergistic pathways. (d) Molecular reaction scheme. The UV pathway creates a kinetic restriction of accumulated formaldehyde (red box). Thermal energy (red triangle) regulates the injection of energetic hot electrons to clear this restriction, driving the rate-determining C–H bond cleavage
Paper: Spectrally-Resolved
Synergy in Photothermal Catalysis:
A Temperature-regulated Transition of Hot-electron Transfer for Methanol
Steam Reforming. Lifeng Xu, et al. ACS Omega. 2026 Jun 18;11(25). PMC13325390, F5
Pathway figure: Proposed temperature-regulated photothermal mechanism
